Phosphatidylcholine Biosynthesis PC(11M3/11M5) (SMP0030292, PW031174)

Organism: Homo sapiens
Category: Metabolite Pathway / Metabolic

Description
Phosphatidylcholines (PC) are a class of phospholipids that incorporate a phosphocholine headgroup into a diacylglycerol backbone. They are the most abundant phospholipid in eukaryotic cell membranes and has both structural and signalling roles. In eukaryotes, there exist two phosphatidylcholine biosynthesis pathways: the Kennedy pathway and the methylation pathway. The Kennedy pathway begins with the direct phosphorylation of free choline into phosphocholine followed by conversion into CDP-choline and subsequently phosphatidylcholine. It is the major synthesis route in animals. The methylation pathway involves the 3 successive methylations of phosphatidylethanolamine to form phosphatidylcholine. The first reaction of the Kennedy pathway involves the cytosol-localized enzyme choline/ethanolamine kinase catalyzing the conversion of choline into phosphocholine. Second, choline-phosphate cytidylyltransferase, localized to the endoplasmic reticulum membrane, catalyzes the conversion of phosphocholine to CDP-choline. Last, choline/ethanolaminephosphotransferase catalyzes phosphatidylcholine biosynthesis from CDP-choline. It requires either magnesium or manganese ions as cofactors. A parallel Kennedy pathway forms phosphatidylethanolamine from ethanolamine - the only difference being a different enzyme, ethanolamine-phosphate cytidylyltransferase, catalyzing the second step. Phosphatidylethanolamine is also synthesized from phosphatidylserine in the mitochondrial membrane by phosphatidylserine decarboxylase. Phosphatidylethanolamine funnels into the methylation pathway in which phosphatidylethanolamine N-methyltransferase (PEMT) then catalyzes three sequential N-methylation steps to convert phosphatidylethanolamine to phosphatidylcholine. PEMT uses S-adenosyl-L-methionine as a methyl donor.

Steps
1. PS(11M3/11M5) => PE(11M3/11M5) + Carbon dioxide; enzyme: Phosphatidylserine decarboxylase proenzyme (PISD)
2. PE(11M3/11M5) + S-Adenosylmethionine => S-Adenosylhomocysteine + PE-NMe(11M3/11M5); enzyme: Phosphatidylethanolamine N-methyltransferase (PEMT)
3. PE-NMe(11M3/11M5) + S-Adenosylmethionine => S-Adenosylhomocysteine + PE-NMe2(11M3/11M5); enzyme: Phosphatidylethanolamine N-methyltransferase (PEMT); EC 2.1.1.71
4. PE-NMe2(11M3/11M5) + S-Adenosylmethionine => PC(11M3/11M5) + S-Adenosylhomocysteine; enzyme: Phosphatidylethanolamine N-methyltransferase (PEMT); EC 2.1.1.71
5. Ethanolamine + Adenosine triphosphate => Adenosine diphosphate + Hydrogen Ion + O-Phosphoethanolamine; enzyme: Choline kinase alpha (CHKA); EC 2.7.1.82
6. Cytidine triphosphate + O-Phosphoethanolamine => CDP-Ethanolamine + Pyrophosphate; enzyme: Ethanolamine-phosphate cytidylyltransferase (PCYT2); EC 2.7.7.14
7. CDP-Ethanolamine + DG(11M3/11M5/0:0) => Cytidine monophosphate + PE(11M3/11M5); enzyme: Choline/ethanolaminephosphotransferase 1 (CEPT1)
8. Choline + Adenosine triphosphate => Adenosine diphosphate + Phosphorylcholine; enzyme: Choline kinase alpha (CHKA)
9. Cytidine triphosphate + Phosphorylcholine => CDP-Choline + Pyrophosphate; enzyme: Choline-phosphate cytidylyltransferase A (PCYT1A); EC 2.7.7.15
10. CDP-Choline + DG(11M3/11M5/0:0) => Cytidine monophosphate + PC(11M3/11M5) + Hydrogen Ion; enzyme: Choline/ethanolaminephosphotransferase 1 (CEPT1)

Proteins
Phosphatidylethanolamine N-methyltransferase (PEMT, Q9UBM1); Phosphatidylserine decarboxylase proenzyme (PISD, Q9UG56); Ethanolamine-phosphate cytidylyltransferase (PCYT2, Q99447); Choline/ethanolaminephosphotransferase 1 (CEPT1, Q9Y6K0); Choline kinase alpha (CHKA, P35790); Choline-phosphate cytidylyltransferase A (PCYT1A, P49585)

Metabolites
Adenosine diphosphate; Adenosine triphosphate; CDP-Choline; CDP-Ethanolamine; Carbon dioxide; Choline; Cytidine monophosphate; Cytidine triphosphate; DG(11M3/11M5/0:0); Ethanolamine; Hydrogen Ion; O-Phosphoethanolamine; PC(11M3/11M5); PE(11M3/11M5); PE-NMe(11M3/11M5); PE-NMe2(11M3/11M5); PS(11M3/11M5); Phosphorylcholine; Pyrophosphate; S-Adenosylhomocysteine; S-Adenosylmethionine

References
PMID 19915674, PMID 22791820, PMID 10893425, PMID 24387990, PMID 24387991, PMID 7918629, PMID 9083101, PMID 14702039